water
Type: small molecule
Organism: Homo sapiens
Identifier: CHEBI:15377

Curated causal relations that act on it:
1. Cytochrome c oxidase-Mitochondrial respiratory chain complex IV (complex: NDUFA4, MT-CO1, MT-CO2, MT-CO3, COX6C, COX8A, COX5B, COX6A1, COX4I1, COX7A2, COX6B1, COX7C, COX5A, COX7B) up-regulates the quantity of water (small molecule) by chemical modification.
  Evidence (PMID 10563795; Homo sapiens): Cytochrome c oxidase catalyzes the reduction of molecular oxygen to water, a process in which four electrons, four protons, and one molecule of oxygen are consumed. The reaction is coupled to the pumping of four additional protons across the membrane. According to the currently accepted concept, the pumping of all four protons occurs after the binding of oxygen to the reduced enzyme and is exclusively coupled to the last two electron transfer steps.
2. AMPD1 (AMP deaminase 1) down-regulates the quantity of water (small molecule) by chemical modification.
  Evidence (PMID 26321268; Homo sapiens): AMP deaminase (AMPD; EC 3.5.4.6) catalyzes hydrolysis of the amino group from the adenine ring of AMP resulting in production of inosine 5'-monophosphate (IMP) and ammonia.
3. AMPD2 (AMP deaminase 2) down-regulates the quantity of water (small molecule) by chemical modification.
  Evidence (PMID 26321268; Homo sapiens): AMP deaminase (AMPD; EC 3.5.4.6) catalyzes hydrolysis of the amino group from the adenine ring of AMP resulting in production of inosine 5'-monophosphate (IMP) and ammonia.
4. AMPD3 (AMP deaminase 3) down-regulates the quantity of water (small molecule) by chemical modification.
  Evidence (PMID 26321268; Homo sapiens): AMP deaminase (AMPD; EC 3.5.4.6) catalyzes hydrolysis of the amino group from the adenine ring of AMP resulting in production of inosine 5'-monophosphate (IMP) and ammonia.
5. CDA (Cytidine deaminase) down-regulates the quantity of water (small molecule) by chemical modification.
  Evidence (PMID 24183806; Homo sapiens): Cytidine deaminase (CDA, cytidine/2′-deoxycytidine aminohydrolase; EC 3.5.4.5, gene map locus 1p36.2-p35) is an enzyme of the pyrimidine salvage pathways, which catalyzes the formation of uridine and 2′-deoxyuridine by hydrolytic deamination of cytidine and 2′deoxycytidine, respectively.
6. ECHS1 (Enoyl-CoA hydratase, mitochondrial) down-regulates the quantity of water (small molecule) by chemical modification.
  Evidence (PMID 40804397; Homo sapiens): The ECHS1 (short-chain enoyl-CoA hydratase 1) gene is critical for mitochondrial fatty acid β-oxidation and branched-chain amino acid metabolism. In particular, enzymatic assays and molecular characterization from the late 20th to early 21st century confirmed that ECHS1 catalyzes the hydration of short-chain enoyl-CoA, a key step in mitochondrial β-oxidation, essential for metabolic stability.
7. MAPDA (N6-Methyl-AMP deaminase) down-regulates the quantity of water (small molecule) by chemical modification.
  Evidence (PMID 29884623; Homo sapiens): We show that Arabidopsis thaliana and human cells require an N6-mAMP deaminase (ADAL, renamed MAPDA) to catabolize N6-mAMP to inosine monophosphate in vivo by hydrolytically removing the aminomethyl group.
8. PUDP (Pseudouridine-5'-phosphatase) down-regulates the quantity of water (small molecule) by chemical modification.
  Evidence (PMID 20722631; Homo sapiens): Purified human recombinant HDHD1 dephosphorylated pseudouridine 5′-phosphate with a kcat of 1.6 s−1, a Km of 0.3 μM and a catalytic efficiency at least 1000-fold higher than that on which it acted on other phosphate esters, including 5′-UMP.
9. Trifunctional enzyme (complex: HADHA, HADHB) down-regulates the quantity of water (small molecule) by chemical modification.
  Evidence (PMID 29551309; Homo sapiens): In humans, a single enzyme catalyzes the three last steps in the β-oxidation of long-chain fatty acids, the mitochondrial trifunctional protein (MTP) complex. The second step in the β-oxidation of fatty acids is the hydration of the trans-double bond to generate a 3-l-hydroxyacyl-coA ester, catalyzed by enoyl-coA hydratase.
  Evidence (PMID 30850536; Homo sapiens): Membrane-bound mitochondrial trifunctional protein (TFP) catalyzes β-oxidation of long chain fatty acyl-CoAs, employing 2-enoyl-CoA hydratase (ECH), 3- hydroxyl-CoA dehydrogenase (HAD), and 3-ketothiolase (KT) activities consecutively.